Relations of Homo sapiens IFT43 in Comparative Toxicogenomics Database, through Pathway Commons
This database curates links between chemicals and genes. Its gene-to-gene pairs are inferred by rule, often only because both genes are linked to the same chemical, so the cited papers may not show a direct effect.

IFT43 has its state changed by AQP7 [PMID 11972053, 32406909]; AQP9 [PMID 11972053, 19341753, 32406909]; AS3MT [PMID 28537708, 32406909]; CTSL [PMID 23968587, 32406909]; GSTO1 [PMID 16930657, 32406909]; PNP [PMID 12928150, 19248796, 32406909]; SLCO1B1 [PMID 16479312, 32406909].
IFT43 is affected by (-)-demecolcine [PMID 23649840]; Enterolactone [PMID 19167446]; N(alpha)-methyl-L-tryptophan [PMID 31054353]; Resveratrol [PMID 19167446]; Vincristine [PMID 23649840]; arsenite(3-) [PMID 32406909]; atrazine [PMID 22378314]; benzo[a]pyrene [PMID 21871943]; cadmium atom [PMID 35301059]; coumestrol [PMID 19167446]; cyclosporin A [PMID 20106945]; dexamethasone [PMID 25047013]; doxorubicin [PMID 29803840]; ethyl methanesulfonate [PMID 23649840]; formaldehyde [PMID 23649840]; methyl methanesulfonate [PMID 23649840]; tunicamycin [PMID 29453283]; valproic acid [PMID 25979313, 29154799].
IFT43 is in a complex with G3BP1.